DMXL2
Type: protein
Organism: Homo sapiens
Identifier: Q8TDJ6
Protein name: DmX-like protein 2

Targets:
1. DMXL2 up-regulates the quantity of MADD by binding. PMID 11809763
2. DMXL2 up-regulates the quantity of RAB3GAP1 by binding. PMID 11809763